MNXR173557: acyl-phosphate:D-glucose phosphotransferase

Reaction: beta-D-glucose 6-phosphate (MNXM1105856) + Carboxylic acid (MNXM739620) = beta-D-glucose (MNXM1364060) + an acyl phosphate (MNXM1999)
Not balanced or not checked.
Compounds:
- beta-D-glucose 6-phosphate (MNXM1105856; chebi:58247), C6H11O9P, charge -2, SMILES O=P([O-])([O-])OC[C@H]1O[C@@H](O)[C@H](O)[C@@H](O)[C@@H]1O
- Carboxylic acid (MNXM739620; seedM:cpd00049), CHO2*, charge 0, SMILES [*]C(=O)O[H]
- beta-D-glucose (MNXM1364060; chebi:15903), C6H12O6, charge 0, SMILES OC[C@H]1O[C@@H](O)[C@H](O)[C@@H](O)[C@@H]1O
- an acyl phosphate (MNXM1999; chebi:59918), CO5P*, charge -2, SMILES [*]C(=O)OP(=O)([O-])[O-]
EC numbers: 2.7.1.61 (acyl-phosphate--hexose phosphotransferase)

The same reaction in each source database:
- ModelSEED rxn15730 (acyl-phosphate:D-glucose phosphotransferase; R08404): beta-D-Glucose + Acyl phosphate = Carboxylic acid + H+ + beta-D-Glucose 6-phosphate
